Jahgtovirus DNA endonuclease
KEGG ortholog K27483
